An enzyme

Reaction:
  (S)-2-amino-6-oxohexanoate + NADP+ + AMP + diphosphate = L-2-aminoadipate + NADPH + H+ + ATP (overall reaction)
  (1a) L-2-aminoadipyl-[LYS2 peptidyl-carrier-protein] + AMP + diphosphate = L-2-aminoadipate + holo-[LYS2 peptidyl-carrier-protein] + ATP
  (1b) (S)-2-amino-6-oxohexanoate + holo-[LYS2 peptidyl-carrier-protein] + NADP+ = L-2-aminoadipyl-[LYS2 peptidyl-carrier-protein] + NADPH + H+

Reactions in KEGG:
  L-2-Aminoadipate + ATP <=> L-2-Aminoadipate adenylate + Diphosphate (R03098)
  alpha-Aminoadipoyl-S-acyl enzyme + NADPH + H+ <=> L-2-Aminoadipate 6-semialdehyde + Holo-Lys2 + NADP+ (R04390)
  L-2-Aminoadipate adenylate + Holo-Lys2 <=> alpha-Aminoadipoyl-S-acyl enzyme + AMP (R04863)
  L-2-Aminoadipate 6-semialdehyde + NADP+ + AMP + Diphosphate <=> L-2-Aminoadipate + NADPH + H+ + ATP (R11679)

Substrates:
  (S)-2-amino-6-oxohexanoate; NADP+; AMP; diphosphate; L-2-aminoadipyl-[LYS2 peptidyl-carrier-protein]; holo-[LYS2 peptidyl-carrier-protein]

Products:
  L-2-aminoadipate; NADPH; H+; ATP; holo-[LYS2 peptidyl-carrier-protein]; L-2-aminoadipyl-[LYS2 peptidyl-carrier-protein]

Pathways:
  Lysine biosynthesis (map00300)
  Metabolic pathways (map01100)
  Biosynthesis of secondary metabolites (map01110)

The enzyme described above: L-2-aminoadipate reductase
EC 1.2.1.95
Class: Oxidoreductases > Acting on the aldehyde or oxo group of donors > With NAD+ or NADP+ as acceptor
Systematic name: (S)-2-amino-6-oxohexanoate:NADP+ oxidoreductase (ATP-forming)
Also called: LYS2; alpha-aminoadipate reductase

Comment:
  This enzyme, characterized from the yeast Saccharomyces cerevisiae, catalyses the reduction of L-2-aminoadipate to (S)-2-amino-6-oxohexanoate during L-lysine biosynthesis. An adenylation domain activates the substrate at the expense of ATP hydrolysis, and forms L-2-aminoadipate adenylate, which is attached to a peptidyl-carrier protein (PCP) domain. Binding of NADPH results in reductive cleavage of the acyl-S-enzyme intermediate, releasing (S)-2-amino-6-oxohexanoate. Different from EC 1.2.1.31, L-aminoadipate-semialdehyde dehydrogenase, which catalyses a similar transformation in the opposite direction without ATP hydrolysis.

Orthologs:
  L-2-aminoadipate reductase (LYS2, K00143): budding yeast LYS2

History:
  EC 1.2.1.95 created 2015

References:
  Ehmann DE et al. Lysine biosynthesis in Saccharomyces cerevisiae: mechanism of alpha-aminoadipate reductase (Lys2) involves posttranslational phosphopantetheinylation by Lys5. Biochemistry 38:6171-7 (1999) PMID:10320345
